Polyprotein P1234 (UniProt Q9WJC7, HMDBP12389); also called P1234, Non-structural polyprotein

Organism: Venezuelan equine encephalitis virus (strain Mena II)
EC: 2.1.1.-, 2.7.7.-, 3.4.22.-, 3.6.1.15, 3.6.1.74, 3.6.4.13, 3.2.2.-, 2.7.7.19, 2.7.7.48
Specific function: Inactive precursor of the viral replicase, which is activated by cleavages carried out by the viral protease nsP2.The early replication complex formed by the polyprotein P123 and nsP4 synthesizes the minus-strand RNAs (antigenome) (By similarity). Polyprotein P123 is a short-lived polyprotein that accumulates during early stage of infection (Probable). As soon P123 is cleaved into mature proteins, the plus-strand RNAs synthesis begins (By similarity).The early replication complex formed by the polyprotein P123' and nsP4 synthesizes minus-strand RNAs (antigenome) (Probable). Polyprotein P123' is a short-lived polyprotein that accumulates during early stage of infection (Probable). As soon P123' is cleaved into mature proteins, the plus-strand RNAs synthesis begins (Probable).Cytoplasmic capping enzyme that catalyzes two virus-specific reactions: methyltransferase and nsP1 guanylyltransferase (By similarity). mRNA-capping is necessary since all viral RNAs are synthesized in the cytoplasm, and host capping enzymes are restricted to the nucleus (Probable). The enzymatic reaction involves a covalent link between 7-methyl-GMP and nsP1, whereas eukaryotic capping enzymes form a covalent complex only with GMP (Probable). NsP1 capping consists in the following reactions: GTP is first methylated into 7-methyl-GMP and then is covalently linked to nsP1 to form the m7GMp-nsP1 complex from which 7-methyl-GMP complex is transferred to the mRNA to create the cap structure (By similarity). NsP1 is also needed for the initiation of the minus-strand RNAs synthesis (By similarity). Probably serves as a membrane anchor for the replication complex composed of nsP1-nsP4 (By similarity). Nsp1 is needed for the initiation of the minus-strand RNAs synthesis (By similarity). Palmitoylated nsP1 is remodeling host cell cytoskeleton, and induces filopodium-like structure formation at the surface of the host cell (By similarity).Multifunctional protein whose N-terminus is part of the RNA polymerase complex and displays NTPase, RNA triphosphatase and helicase activities (By similarity). NTPase and RNA triphosphatase are involved in viral RNA capping and helicase keeps a check on the dsRNA replication intermediates (By similarity). The C-terminus harbors a protease that specifically cleaves the polyproteins and releases the mature proteins (By similarity). Required for the shutoff of minus-strand RNAs synthesis (By similarity). Inhibits host translation to ensure maximal viral gene expression and evade host immune response (By similarity).Seems to be essential for minus-strand RNAs and subgenomic 26S mRNAs synthesis (By similarity). Displays mono-ADP-ribosylhydrolase activity (By similarity). ADP-ribosylation is a post-translational modification that controls various processes of the host cell and the virus probably needs to revert it for optimal viral replication (By similarity). Binds proteins of FXR family and sequesters them into the viral RNA replication complexes thereby inhibiting the formation of host stress granules on viral mRNAs (By similarity). The nsp3-FXR complexes bind viral RNAs and probably orchestrate the assembly of viral replication complexes, thanks to the ability of FXR family members to self-assemble and bind DNA (By similarity).Seems to be essential for minus-strand RNAs and subgenomic 26S mRNAs synthesis (By similarity). Displays mono-ADP-ribosylhydrolase activity (Probable). ADP-ribosylation is a post-translational modification that controls various processes of the host cell and the virus probably needs to revert it for optimal viral replication (Probable). Binds proteins of FXR family and sequesters them into the viral RNA replication complexes thereby inhibiting the formation of host stress granules on viral mRNAs (Probable). The nsp3'-FXR complexes bind viral RNAs and probably orchestrate the assembly of viral replication complexes, thanks to the ability of FXR family members to self-assemble and bind DNA (Probable).RNA dependent RNA polymerase (By similarity). Replicates genomic and antigenomic RNA by recognizing replications specific signals. The early replication complex formed by the polyprotein P123 and nsP4 synthesizes minus-strand RNAs (By similarity). The late replication complex composed of fully processed nsP1-nsP4 is responsible for the production of genomic and subgenomic plus-strand RNAs (By similarity).
Domains: A1pp; (PF01661), RdRP_2 (PF00978), Viral_helicase1 (PF01443), Vmethyltransf (PF01660), Peptidase_C9 (PF01707)

Gene Ontology:
Biological process: transcription, DNA-dependent; viral RNA genome replication; suppression by virus of host RNA polymerase II activity; 7-methylguanosine mRNA capping
Cellular component: membrane; host cell plasma membrane; host cell nucleus; host cell filopodium; host cell cytoplasmic vesicle membrane
Molecular function: polynucleotide 5'-phosphatase activity; mRNA methyltransferase activity; cysteine-type peptidase activity; RNA-directed RNA polymerase activity; metal ion binding; polynucleotide adenylyltransferase activity; nucleoside-triphosphatase activity; RNA helicase activity; GTP binding; RNA binding; ATP binding

References:
PMID 9886206